acyl phosphate:glycerol-3-phosphate acyltransferase
KEGG ortholog K08591
Symbol: plsY
EC: 2.3.1.275

[Reactions catalysed]
- Acyl phosphate + sn-Glycerol 3-phosphate <=> 1-Acyl-sn-glycerol 3-phosphate + Orthophosphate (R12241)

[Pathways]
- Glycerolipid metabolism (map00561)
- Glycerophospholipid metabolism (map00564)
- Metabolic pathways (map01100)
- Biosynthesis of secondary metabolites (map01110)

[Functional classification]
- KEGG Orthology (KO) > Brite Hierarchies > Protein families: metabolism > Lipid biosynthesis proteins
- Enzymes > 2. Transferases > 2.3  Acyltransferases > 2.3.1  Transferring groups other than aminoacyl groups > 2.3.1.275  acyl phosphate:glycerol-3-phosphate acyltransferase
- Lipid biosynthesis proteins > Phospholipid acyltransferase > GPAT

[Genes in model organisms]
- Escherichia coli K-12 MG1655: plsY
- Bacillus subtilis subsp. subtilis 168: yneS
- Pseudomonas aeruginosa PAO1: PA0581
- Synechocystis sp. PCC 6803: sll1973

[Cross-references]
- COG: COG0344
- GO: 0043772

[References]
- Yoshimura M et al. Involvement of the YneS/YgiH and PlsX proteins in phospholipid biosynthesis in both Bacillus subtilis and Escherichia coli. BMC Microbiol 7:69 (2007) doi:10.1186/1471-2180-7-69
